ZNF831 (Homo sapiens): relations recorded in Comparative Toxicogenomics Database

ZNF831 is affected by Aflatoxin B2 alpha [PMID 30157460]; Licochalcone B [PMID 33647349]; aflatoxin B1 [PMID 28458013, 30157460]; benzo[a]pyrene [PMID 27901495, 30157460]; benzo[e]pyrene [PMID 30157460]; cadmium atom [PMID 24376830, 35301059]; cyclosporin A [PMID 27989131]; methapyrilene [PMID 30157460]; nickel atom [PMID 24768652]; quercetin [PMID 19207037]; sodium arsenite [PMID 25879800]; succimer [PMID 26378955]; sulforaphane [PMID 31838189]; valproic acid [PMID 29154799].